TPP regulon
Aggregatibacter aphrophilus NJ8700, RegPrecise 3

Biological process: Thiamine biosynthesis
Effector: Thiamine pyrophosphate
Regulator family: RF00059
Regulog: TPP - Pasteurellales
Regulator type: RNA regulatory element
Size: 6 genes in 3 operons
Method: comparative genomics reconstruction; positions are relative to the first gene's start codon

Regulated operons:
Operon thiE
  Element: TTCGCTTGTCGGAGT... at -167 (score 57.2)
  thiE (NT05HA_1780): Thiamin-phosphate pyrophosphorylase (EC 2.5.1.3)
Operon afuA
  Element: CCCGTTAGTCGGGGT... at -188 (score 56.5)
  afuA (NT05HA_1226): ABC transporter substrate-binding protein
Operon thiD-thiB-thiP-thiQ
  Element: GTTATTAGTCGGGGT... at -210 (score 58.5)
  thiD (NT05HA_0532): Phosphomethylpyrimidine kinase (EC 2.7.4.7)
  thiB (NT05HA_0533): Thiamin ABC transporter, substrate-binding component
  thiP (NT05HA_0534): Thiamin ABC transporter, transmembrane component
  thiQ (NT05HA_0535): Thiamin ABC transporter, ATPase component
